Regulon: csrA regulon
Species: Pseudomonas aeruginosa PAO1
Database: Abasy Atlas
Regulator gene: PA0905, carbon storage regulator

Targets (6):
- foxI (PA2468), ECF sigma factor FoxI: strong evidence
- PA3899, RNA polymerase sigma factor: strong evidence
- PA0472, RNA polymerase sigma factor: strong evidence
- femI (PA1912), ECF sigma factor FemI: strong evidence
- PA1300, ECF subfamily sigma-70 factor: strong evidence
- pvdS (PA2426), extracytoplasmic-function sigma-70 factor: strong evidence
